EC 3.4.21.32: brachyurin (BRENDA)
Reaction: hydrolysis of proteins, with broad specificity for peptide bonds. Native collagen is cleaved about 75% of the length of the molecule from the N-terminus. Low activity on small molecule substrates of both trypsin and chymotrypsin
Class: Hydrolases > Acting on peptide bonds (peptidases) > Serine endopeptidases
Synonyms: Matrix metalloproteinase-8, MMP-8, crab protease I, crab protease II, collagenolytic protease, uca pugilator collagenolytic proteinase, collagenase, aspergillopeptidase C, azocollase, clostridiopeptidase A, clostridiopeptidase I, clostridiopeptidase II, collagen peptidase, collagenase A, collagenase MMP-1, kollaza, matrix metalloproteinase-1, matrix metalloproteinase-18, metallocollagenase, metalloproteinase-1, MMP-1, nucleolysin, peptidase, clostridio-, A, proteinase, Clostridium histolyticum, A, soycollagestin, protease PC, collagenolytic serine protease, Try4, CLSP, Es-CLSP, non-clip domain serine protease, PtSP, PtSPH1

Protein in Leptuca pugilator: studied in [Welgus 1983, Tsu 1994, Tsu 1996]; fiddler crab [Grant 1983, Welgus 1982, Grant 1981, Grant 1980a, Grant 1980b, Eisen 1973, Eisen 1969]
Substrates and products in Leptuca pugilator: Collagen + H2O -> Hydrolyzed collagen (type I) [Welgus 1982]; Collagen + H2O -> Hydrolyzed collagen [Grant 1981, Tsu 1996]; N-acetyl-L-Ala-L-Ala-L-Ala-p-nitroanilide + H2O -> ? [Grant 1981, Grant 1980a]; N-benzoyl-L-Arg-p-nitroanilide + H2O -> ? [Grant 1981, Grant 1980a]; N-benzoyl-L-Tyr ethyl ester + H2O -> ? [Grant 1981, Grant 1980a, Eisen 1973]; N-benzoyl-L-Tyr-p-nitroanilide + H2O -> ? [Grant 1981, Grant 1980a]; N-benzoyl-L-Val-Gly-L-Arg-p-nitroanilide + H2O -> ? [Grant 1981, Grant 1980a]; Nalpha-tosyl-L-Arg methyl ester + H2O -> ? [Grant 1981, Grant 1980a]; Collagen + H2O -> Hydrolyzed collagen (cleaves bovine collagen I chain C-terminal to Gln and Arg residues adjacent to the metallocollagenase site) [Tsu 1994]; substrate succinyl-Ala-Ala-Pro-Xaa-p-nitroanilide for testing substrate specificity [Tsu 1996]
Inhibitors (-) in Leptuca pugilator: leupeptin [Grant 1983]; chymostatin [Grant 1980a]; diisopropylfluorophosphate [Grant 1980a, Eisen 1973, Eisen 1969]; Soybean trypsin inhibitor [Grant 1980a, Eisen 1973]; tosyl-Lys-CH2Cl [Grant 1980a, Eisen 1973]; Phenylmethylsulfonylfluoride [Eisen 1969]; ecotin [Tsu 1994]
KM in Leptuca pugilator: 0.044 mM for N-acetyl-L-Ala-L-Ala-L-Ala-p-nitroanilide [Grant 1981]; 0.1 mM for N-benzoyl-L-Arg-p-nitroanilide [Grant 1981]; 0.12 mM for N-benzoyl-L-Val-Gly-L-Arg-p-nitroanilide [Grant 1981]; 0.233 mM for Nalpha-tosyl-L-Arg methyl ester [Grant 1981]; 0.263 mM for N-benzoyl-L-Tyr-p-nitroanilide [Grant 1981]; 1.11 mM for N-benzoyl-L-Tyr ethyl ester [Grant 1981]
Specific activity in Leptuca pugilator: 29000 µmol/min/mg [Tsu 1994]
Source tissue in Leptuca pugilator: hepatopancreas [Grant 1980b, Eisen 1973, Eisen 1969, Tsu 1994]
Subunits in Leptuca pugilator: monomer (1 * 23000-26000, SDS-PAGE) [Grant 1983]; monomer (1 * 25000, SDS-PAGE) [Grant 1981]
Molecular weight in Leptuca pugilator: 24000 Da (amino acid sequence) [Grant 1983]; 25000 Da (sedimentation-equilibrium centrifugation) [Grant 1981]; 25000 Da (gel filtration, ultracentrifugation) [Eisen 1973]
pH optimum in Leptuca pugilator: 8-8.5 [Grant 1980b]; 8 [Eisen 1973]
pH range in Leptuca pugilator: 3.5-9 [Eisen 1973]
pH stability in Leptuca pugilator: 3.5 (irreversible loss of activity below) [Eisen 1973]
Cloning in Leptuca pugilator: zymogen form expressed in Saccharomyces cerevisiae [Tsu 1996]
Names used in Leptuca pugilator: crab protease II [Welgus 1983, Grant 1983]; crab protease I [Welgus 1982, Eisen 1973]
Organism in Leptuca pugilator: fiddler crab [Welgus 1983]

Protein in Paralithodes camtschaticus: studied in [Klimova 1990, Sakharov 1994]; Q8WR11 [Rudenskaya 2004]
Substrates and products in Paralithodes camtschaticus: Collagen + H2O -> Hydrolyzed collagen (calf skin collagen type III and bovine lens capsule collagen type IV) [Klimova 1990]; Collagen + H2O -> Hydrolyzed collagen [Sakharov 1994]; N-benzoyl-L-Arg-p-nitroanilide + H2O -> ? [Sakharov 1994]; N-benzoyl-L-Tyr ethyl ester + H2O -> ? [Sakharov 1994]
Inhibitors (-) in Paralithodes camtschaticus: basic pancreatic trypsin inhibitor [Sakharov 1994]; diisopropylfluorophosphate [Sakharov 1994]; Phenylmethylsulfonylfluoride [Sakharov 1994]; Soybean trypsin inhibitor [Sakharov 1994]; tosyl-Lys-CH2Cl (protease A) [Sakharov 1994]; tosyl-Phe-CH2Cl (protease C) [Sakharov 1994]
Specific activity in Paralithodes camtschaticus: 17.4 µmol/min/mg (protease C) [Sakharov 1994]; 1330 µmol/min/mg (protease A) [Sakharov 1994]
Source tissue in Paralithodes camtschaticus: hepatopancreas [Klimova 1990, Sakharov 1994]
Subunits in Paralithodes camtschaticus: x * 30000, SDS-PAGE, protease A [Sakharov 1994]; x * 24000, SDS-PAGE, protease C [Sakharov 1994]
Molecular weight in Paralithodes camtschaticus: 24000 Da (x * 24000, SDS-PAGE, protease C) [Sakharov 1994]; 30000 Da (x * 30000, SDS-PAGE, protease A) [Sakharov 1994]; 23500 Da (calculated from sequence) [Rudenskaya 2004]
pI in Paralithodes camtschaticus: 3 (calculated from sequence) [Rudenskaya 2004]
Purification in Paralithodes camtschaticus: mixture of collagenolytic proteases [Klimova 1990]; protease A and C [Sakharov 1994]
Names used in Paralithodes camtschaticus: collagenolytic serine protease [Rudenskaya 2004]; protease PC [Rudenskaya 2004]

Protein in Novoden modestrus: studied in [Kim 2002]
Substrates and products in Novoden modestrus: Collagen + H2O -> Hydrolyzed collagen [Kim 2002]
Metals and ions in Novoden modestrus: Ba2+ (0.06 mM, activation to 119% of control) [Kim 2002]; Ca2+ (0.06 mM, activation to 135% of control) [Kim 2002]; K+ (0.06 mM, activation to 123% of control) [Kim 2002]; Li+ (0.06 mM, activation to 111% of control) [Kim 2002]; Mg2+ (0.06 mM, activation to 111% of control) [Kim 2002]
Inhibitors (-) in Novoden modestrus: Cd2+ (0.06 mM, 29% inhibition) [Kim 2002]; Cu2+ (0.06 mM, 26% inhibition) [Kim 2002]; diisopropylfluorophosphate (0.2 mM, complete inhibition) [Kim 2002]; EDTA (0.2 mM, 46% inhibition. 0.5 mM, 95% inhibition) [Kim 2002]; Hg2+ (0.06 mM, 19% inhibition) [Kim 2002]; His (0.2 mM, 51% inhibition. 0.7 nmM, 93% inhibition) [Kim 2002]; Mn2+ (0.06 mM, 14% inhibition) [Kim 2002]; Ni2+ (0.06 mM, 30% inhibition) [Kim 2002]; Soybean trypsin inhibitor (0.2 mM, complete inhibition) [Kim 2002]; tosyl-L-Leu-chloromethylketone (0.2 mM, complete inhibition) [Kim 2002]; Zn2+ (0.06 mM, 36% inhibition) [Kim 2002]
Specific activity in Novoden modestrus: 10550 µmol/min/mg [Kim 2002]
Subunits in Novoden modestrus: monomer (1 * 27000, SDS-PAGE) [Kim 2002]
Molecular weight in Novoden modestrus: 27000 Da (gel filtration) [Kim 2002]
pH optimum in Novoden modestrus: 7-8 (hydrolysis of collagen) [Kim 2002]
pH range in Novoden modestrus: 6.5-8.5 (pH 6.5: about 60% of maximal activity, pH 8.5: about 50% of maximal activity, hydrolysis of collagen) [Kim 2002]
Temperature optimum in Novoden modestrus: 55 °C (hydrolysis of collagen) [Kim 2002]
Temperature range in Novoden modestrus: 45-60 °C (45°C: about 40% of maximal activity, 60°C: about 45% of maximal activity, hydrolysis of collagen) [Kim 2002]

Protein in Eriocheir sinensis: I6LWU3 (collected from the Xinxiang aquatic product market from September to October 2012 in Xinxiang, China) [Yang 2014]
Function in Eriocheir sinensis: the enzyme contains a conserved catalytic triad of His, Asp, and Ser residues [Yang 2014]; physiological function (possible role of the enzyme in the invertebrate innate immune system) [Yang 2014]
Expression in Eriocheir sinensis: up-regulated (the enzyme expression, encoded by a immune-related gene, is highly responsive to Vibrio anguillarum challenge in hemocytes/the hepatopancreas, and shows a different response to the intruding pathogens, overview) [Yang 2014]
Source tissue in Eriocheir sinensis: brain [Yang 2014]; eyestalk [Yang 2014]; gill [Yang 2014]; heart [Yang 2014]; hemocyte [Yang 2014]; hepatopancreas [Yang 2014]; intestine [Yang 2014]; the enzyme expression is tissue-related with the highest expression in hemocytes and widely distributed [Yang 2014]; muscle [Yang 2014]; ovary [Yang 2014]; stomach [Yang 2014]; testis [Yang 2014]; thoracic ganglion [Yang 2014]
Post-translational modification in Eriocheir sinensis: lipoprotein (the enzyme contains an N-myristoylation site) [Yang 2014]; the enzme contains a putative ATP/GTP-binding site motif A, i.e. the P-loop, amino acid residues 17-24 [Yang 2014]; phosphoprotein (the enzyme contains potential phosphorylation sites, e.g. a casein kinase II phosphorylation site and a kinase C phosphorylation site) [Yang 2014]
Cloning in Eriocheir sinensis: DNA and amino acid sequence determination and analysis, sequence comparisons and phylogenetic analysis and tree, real-time quantitative PCR expression analysis [Yang 2014]
Names used in Eriocheir sinensis: CLSP [Yang 2014]; collagenolytic serine protease [Yang 2014]; Es-CLSP [Yang 2014]

Protein in Carcinus maenas: greenshore crab [Roy 1996]
Substrates and products in Carcinus maenas: Collagen + H2O -> Hydrolyzed collagen (type I and III) [Roy 1996]; succinyl-Ala-p-nitroanilide + H2O -> ? [Roy 1996]; succinyl-L-Ala-L-Ala-L-Pro-L-Leu-p-nitroanilide + H2O -> ? [Roy 1996]; succinyl-L-Ala-L-Ala-L-Pro-L-Phe-p-nitroanilide + H2O -> ? [Roy 1996]
Metals and ions in Carcinus maenas: Co2+ (activates) [Roy 1996]; Mg2+ (activates) [Roy 1996]; Mn2+ (activates) [Roy 1996]
Inhibitors (-) in Carcinus maenas: 3,4-dichloro-isocoumarin [Roy 1996]; alpha1 protease inhibitor [Roy 1996]; Elastatinal [Roy 1996]; Hg2+ [Roy 1996]; Phenylmethylsulfonylfluoride [Roy 1996]; Soybean trypsin inhibitor [Roy 1996]; Zn2+ [Roy 1996]
Source tissue in Carcinus maenas: digestive gland [Roy 1996]
Subunits in Carcinus maenas: x * 23000, SDS-PAGE [Roy 1996]
Molecular weight in Carcinus maenas: 23000 Da (x * 23000, SDS-PAGE) [Roy 1996]
pH optimum in Carcinus maenas: 7 [Roy 1996]
Temperature optimum in Carcinus maenas: 30 °C [Roy 1996]
Storage in Carcinus maenas: room temperature, over one month [Roy 1996]

Protein in Portunus trituberculatus: SP (H8Y6I5), SPH (H8Y6I6) (SP (H8Y6I5): active enzyme variaant PtSP; SPH (H8Y6I6): inactive variant PtSPH1) [Li 2012]
Function in Portunus trituberculatus: malfunction (absence of Ser catalytic residue results in the loss of serine protease activity of PtSPH1) [Li 2012]; the enzyme contains a serine protease domain at the C-terminus [Li 2012]
Expression in Portunus trituberculatus: up-regulated (the enzyme variant PtSP shows slight increase during the first 48 h compared to control groups except 8 h point after Micrococcus luteus challenge) [Li 2012]; up-regulated (the expression level of enzyme variant PtSPH1 is challenged by Gram-negative bacteria Vibrio alginolyticus, Gram-positive bacteria Micrococcus luteus and fungi Pichia pastoris during the first 48 h) [Li 2012]
Source tissue in Portunus trituberculatus: eyestalk [Li 2012]; gill [Li 2012]; heart (low expression level) [Li 2012]; hemocyte [Li 2012]; hemocyte (very high expression level) [Li 2012]; the PtSP mRNA is mainly distributed in hemocytes, gill and eyestalk, very low expression in hepatopancreas and stomach, no expression in muscle [Li 2012]; the PtSPH1 transcript is mainly expressed in stomach, no expression in heart, hepatopancreas and muscle [Li 2012]; stomach (the PtSPH1 transcript is mainly expressed in stomach) [Li 2012]
Cloning in Portunus trituberculatus: gene SP, DNA and amino acid sequence determination and analysis, genomic organization, sequence comparison and phylogenetic analysis, quantitative real-time PCR expression analysis [Li 2012]; gene SPH, DNA and amino acid sequence determination and analysis, genomic organization, sequence comparison and phylogenetic analysis, quantitative real-time PCR expression analysis [Li 2012]
Names used in Portunus trituberculatus: non-clip domain serine protease [Li 2012]; PtSP [Li 2012]; PtSPH1 [Li 2012]

Protein in Gadus morhua: atlantic cod [Kristjansson 1995]
Substrates and products in Gadus morhua: Collagen + H2O -> Hydrolyzed collagen (type I,III, IV and V) [Kristjansson 1995]; succinyl-L-Ala-L-Ala-L-Pro-L-Leu-p-nitroanilide + H2O -> ? [Kristjansson 1995]; succinyl-L-Ala-L-Ala-L-Pro-L-Phe-p-nitroanilide + H2O -> ? [Kristjansson 1995]
Inhibitors (-) in Gadus morhua: chicken ovoinhibitor [Kristjansson 1995]; Phenylmethylsulfonylfluoride [Kristjansson 1995]; Soybean trypsin inhibitor [Kristjansson 1995]; Turkey ovomucoid [Kristjansson 1995]
KM in Gadus morhua: 0.09 mM for succinyl-L-Ala-L-Ala-L-Pro-L-Phe-p-nitroanilide [Kristjansson 1995]; 0.14 mM for succinyl-L-Ala-L-Ala-L-Pro-L-Leu-p-nitroanilide [Kristjansson 1995]
Source tissue in Gadus morhua: intestine [Kristjansson 1995]
Subunits in Gadus morhua: x * 24100, SDS-PAGE [Kristjansson 1995]
Molecular weight in Gadus morhua: 24100 Da (x * 24100, SDS-PAGE) [Kristjansson 1995]
pH optimum in Gadus morhua: 8-9.5 [Kristjansson 1995]
Temperature optimum in Gadus morhua: 45-50 °C [Kristjansson 1995]
Thermal stability in Gadus morhua: 30 °C (unstable above) [Kristjansson 1995]

Protein in Penaeus monodon: shrimp [Lu 1990]
Substrates and products in Penaeus monodon: Collagen + H2O -> Hydrolyzed collagen (collagen type I) [Lu 1990]; N-benzoyl-L-Arg-p-nitroanilide + H2O -> ? [Lu 1990]; N-benzoyl-L-Val-Gly-L-Arg-p-nitroanilide + H2O -> ? [Lu 1990]
Source tissue in Penaeus monodon: midgut [Lu 1990]
Purification in Penaeus monodon: T1 [Lu 1990]

Protein in Panulirus argus: studied in [Perera 2010]
Source tissue in Panulirus argus: digestive gland [Perera 2010]
Names used in Panulirus argus: Try4 [Perera 2010]

Protein in Penaeus vannamei: studied in [Sellos 1999]
Source tissue in Penaeus vannamei: hepatopancreas [Sellos 1999]

References:
[Welgus 1983] Welgus, H.G.; Grant, G.A. Degradation of collagen substrates by a trypsin-like serine protease from the fiddler crab Uca pugilator (1983), Biochemistry, 22, 2228-2233.
[Grant 1983] Grant, G.A.; Sacchettiui, J.C.; Welgus, H.G. A collagenolytic serine protease with trypsin-like specificity from the fiddler crab Uca pugilator (1983), Biochemistry, 22, 354-358.
[Welgus 1982] Welgus, H.G.; Grant, G.A.; Jeffrey, J.J.; Eisen, A.Z. Substrate specificity of the collagenolytic serine protease from Uca pugilator: studies with collagenous substrates (1982), Biochemistry, 21, 5183-5189.
[Grant 1981] Grant, G.A.; Eisen, A.Z.; Bradshaw, R.A. Collagenolytic protease from fiddler crab (Uca pugilator) (1981), Methods Enzymol., 80, 722-734.
[Grant 1980a] Grant, G.A.; Eisen, A.Z. Substrate specificity of the collagenolytic serine protease from Uca pugilator: studies with noncollagenous substrates (1980), Biochemistry, 19, 6089-6095.
[Grant 1980b] Grant, G.A.; Henderson, K.O.; Eisen, A.Z.; Bradshaw, R.A. Amino acid sequence of a collagenolytic protease from the hepatopancreas of the fiddler crab, Uca pugilator (1980), Biochemistry, 19, 4653-4659.
[Eisen 1973] Eisen, A.Z.; Henderson, K.O.; Jeffrey, J.J.; Bradshaw, R.A. A collagenolytic protease from the hepatopancreas of the fiddler crab, Uca pugilator. Purification and properties (1973), Biochemistry, 12, 1814-1822.
[Eisen 1969] Eisen, A.Z.; Jeffrey, J.J. An extractable collagenase from crustacean hepatopancreas (1969), Biochim. Biophys. Acta, 191, 517-526.
[Kristjansson 1995] Kristjansson, M.M.; Gudmundsdottir, S.; Fox, J.W.; Bjarnason, J.B. Characterization of a collagenolytic serine proteinase from the Atlantic cod (Gadus morhua) (1995), Comp. Biochem. Physiol. B, 110, 707-717.
[Roy 1996] Roy, P.; Colas, B.; Durand, P. Purification, kinetical and molecular characterizations of a serine collagenolytic protease from greenshore crag (Carcinus maenas) digestive gland (1996), Comp. Biochem. Physiol. B, 115, 87-95.
[Sellos 1999] Sellos, D.; van Wormhoudt, A. Polymorphism and evolution of collagenolytic serine protease genes in crustaceans (1999), Biochim. Biophys. Acta, 1432, 419-424.
[Tsu 1994] Tsu, C.A.; Perona, J.J.; Schellenberger, V.; Turck, C.W.; Craik, C.S. The substrate specificity of Uca pugilator collagenolytic serine protease 1 correlates with the bovine type I collagen cleavage sites (1994), J. Biol. Chem., 269, 19565-19572.
[Tsu 1996] Tsu, C.A.; Craik, C.S. Substrate recognition by recombinant serine collagenase 1 from Uca pugilator (1996), J. Biol. Chem., 271, 11563-11570.
[Klimova 1990] Klimova, O.A.; Borukhov, S.I.; Solovyeva, N.I.; Balevskaya, T.O.; Strongin, A.Y. The isolation and properties of collagenolytic proteases from crab hepatopancreas (1990), Biochem. Biophys. Res. Commun., 166, 1411-1420.
[Sakharov 1994] Sakharov, I.Y.; Litvin, F.E Artyukov, A.A.: Purification and characterization of two serine collagenolytic proteases from crab Paralithodes camtschatica (1994), Comp. Biochem. Physiol. B, 108, 561-568.
[Lu 1990] Lu, P.J.; Liu, H.C.; Tsai, I.H. The midgut trypsins of shrimp (Penaeus monodon) (1990), Biol. Chem., 371, 851-859.
[Kim 2002] Kim, S.K.; Park, P.J.; Kim, J.B.; Shahidi, F. Purification and characterization of a collagenolytic protease from the filefish, Novoden modestrus (2002), J. Biochem. Mol. Biol., 35, 165-171.
[Rudenskaya 2004] Rudenskaya, G.N.; Kislitsin, Y.A.; Rebrikov, D.V. Collagenolytic serine protease PC and trypsin PC from king crab Paralithodes camtschaticus: cDNA cloning and primary structure of the enzymes (2004), BMC Struct. Biol., 4, 2-2.
[Perera 2010] Perera, E.; Pons, T.; Hernandez, D.; Moyano, F.J.; Martinez-Rodriguez, G.; Mancera, J.M. New members of the brachyurins family in lobster include a trypsin-like enzyme with amino acid substitutions in the substrate-binding pocket (2010), FEBS J., 277, 3489-3501.
[Li 2012] Li, Q.; Cui, Z.; Liu, Y.; Wang, S.; Song, C. Identification and characterization of two novel types of non-clip domain serine proteases (PtSP and PtSPH1) from cDNA haemocytes library of swimming crab Portunus trituberculatus (2012), Fish Shellfish Immunol., 32, 683-692.
[Yang 2014] Yang, Q.Z.; Yang, Z.J.; Zhang, Y.; Li, X.L.; Zhang, W. Molecular characteristic and expression analysis of collagenolytic serine protease from the Chinese mitten crab Eriocheir sinensis with defense response to Vibrio anguillarum challenge (2014), Genet. Mol. Res., 13, 3885-3894.